Calretinin (gene CALB2, UniProt P22676, HMDBP02633, locus 16q22.2); also called 29 kDa calbindin, CR

Organism: Homo sapiens
General function: Involved in calcium ion binding
Specific function: Calretinin is a calcium-binding protein which is abundant in auditory neurons
Domains: efhand (PF00036)

Associated metabolites:
Calcium

Gene Ontology:
Function: ion binding; cation binding; metal ion binding; binding; calcium ion binding

References:
PMID 14702039, PMID 15489334, PMID 2618861, PMID 2001709